Organism: Pseudomonas aeruginosa PAO1
Location: Cytoplasmic
General function: cellular protein metabolic process, translation
Specific function: structural constituent of ribosome

Gene Ontology
Component: ribosome; intracellular
Function: structural constituent of ribosome
Process: cellular protein metabolic process; translation

Protein: 50S ribosomal protein L16 (rplP, PA4256)